Riboflavin metabolism in Corynebacterium striatum
Subsystem of iCstr1054FB23 (BioModels MODEL2304270001), a genome-scale metabolic model of Corynebacterium striatum. It holds 12 reactions and 10 genes.

1. 3,4-Dihydroxy-2-butanone-4-phosphate synthase (DB4PS), EC 4.1.99.12
   D-Ribulose 5-phosphate → 3,4-dihydroxy-2-butanone 4-phosphate + Formate + H+  (default)

2. Riboflavin synthase (RBFSa), EC 2.5.1.78, 2.5.1.9
   4-(1-D-Ribitylamino)-5-aminouracil + 3,4-dihydroxy-2-butanone 4-phosphate → 6,7-Dimethyl-8-(1-D-ribityl)lumazine + 2 H2O + Phosphate + H+  (default)
   Genes: I6I11_02160

3. Riboflavin synthase (RBFSb), EC 2.5.1.9
   2 6,7-Dimethyl-8-(1-D-ribityl)lumazine + 2 H+ → 4-(1-D-Ribitylamino)-5-aminouracil + Riboflavin  (default)
   Genes: I6I11_02150

4. Riboflavin kinase (RBFK), EC 2.7.1.26
   ATP + Riboflavin + H+ → ADP + FMN C17H19N4O9P  (default)
   Genes: I6I11_03985

5. Acid phosphatase (FMN) (ACP1_FMN), EC 3.1.3.102, 3.1.3.2
   FMN C17H19N4O9P + H2O → Phosphate + Riboflavin + 2 H+  (default)
   Genes: I6I11_05090 or I6I11_00285

6. FMN adenylyltransferase (FMNAT), EC 2.7.7.2
   ATP + FMN C17H19N4O9P + H+ → FAD + Diphosphate  (default)
   Genes: I6I11_03985

7. FMN reductase (FMNRx), EC 1.5.1.-, 1.5.1.36, 1.5.1.39, 1.5.1.41, 1.5.1.42
   FMN C17H19N4O9P + NADH → Reduced FMN + NAD+ + H+  (default)
   Genes: I6I11_09680 or I6I11_03120

8. FMN reductase (FMNRx2), EC 1.5.1.-, 1.5.1.38, 1.5.1.39
   FMN C17H19N4O9P + NADPH → Reduced FMN + NADP+ + H+  (default)
   Genes: I6I11_09680

9. GTP cyclohydrolase II (25drapp) (GTPCII2), EC 3.5.4.25
   GTP + 3 H2O → 2,5-Diamino-6-(ribosylamino)-4-(3H)-pyrimidinone 5'-phosphate + Formate + 2 H+ + Diphosphate  (default)
   Genes: I6I11_02155

10. Diaminohydroxyphosphoribosylaminopryrimidine deaminase (25drapp) (DHPPDA2), EC 3.5.4.26
   2,5-Diamino-6-(ribosylamino)-4-(3H)-pyrimidinone 5'-phosphate + H2O + H+ → 5-Amino-6-(5'-phosphoribosylamino)uracil + Ammonium  (default)
   Genes: I6I11_02145 or I6I11_03320

11. 5-amino-6-(5-phosphoribosylamino)uracil reductase (APRAUR), EC 1.1.1.193
   5-Amino-6-(5'-phosphoribosylamino)uracil + H+ + NADPH → 5-Amino-6-(5'-phosphoribitylamino)uracil + NADP+  (default)
   Genes: I6I11_02145 or I6I11_03320

12. Pyrimidine phosphatase (PMDPHT), EC 3.1.3.-, 3.1.3.104
   5-Amino-6-(5'-phosphoribitylamino)uracil + H2O → 4-(1-D-Ribitylamino)-5-aminouracil + Phosphate  (default)
   Genes: I6I11_00285